# Ccr1
Organism: Rattus norvegicus

Ligands in cell-cell communication lists:
1. Ccl6 (C-C motif chemokine 6): listed by ConnectomeDB2025; PMID 31551151, 33640900